Relations of Homo sapiens BBS7 in Comparative Toxicogenomics Database, through Pathway Commons
Gene-to-gene relations here were derived automatically, often by joining two papers through a shared chemical. They need not mean that one gene acts on the other.

BBS7 has its expression controlled by INS [PMID 28628672].
BBS7 is affected by 2,3,7,8-tetrachlorodibenzodioxine [PMID 29704546]; 3-isobutyl-1-methyl-7H-xanthine [PMID 28628672]; CH-223191 [PMID 29704546]; aflatoxin B1 [PMID 20106945]; all-trans-retinoic acid [PMID 33167477]; benzo[a]pyrene [PMID 27901495]; bisphenol A [PMID 28628672]; bisphenol F [PMID 28628672]; cisplatin [PMID 27392435]; dexamethasone [PMID 28628672]; dicrotophos [PMID 28302478]; ethyl methanesulfonate [PMID 23649840]; formaldehyde [PMID 23649840]; indometacin [PMID 28628672]; methyl methanesulfonate [PMID 23649840]; paracetamol [PMID 22230336]; progesterone [PMID 18070364]; sunitinib [PMID 31533062]; trichostatin A [PMID 24935251, 28542535]; valproic acid [PMID 23179753, 24935251, 25192806, 25979313, 28001369, 29154799].